Regulon: AAur_2567 regulon
Organism: Kytococcus sedentarius DSM 20547
Source: RegPrecise 3
Regulator type: Transcription factor
Size: 3 genes in 1 operons
Method: comparative genomics reconstruction; positions are relative to the first gene's start codon
Biological process: Multidrug resistance; Multidrug efflux
Regulator family: GntR/Others
Regulator locus tag: Ksed_02920
Regulog: AAur_2567 - Micrococcineae

Regulated operons:
- AAur_2567-lp_2743-lp_2744. Site: AATGGTTAGTTAGTCAAGTAACTAACTAAC at -42 (score 6.8). Genes: AAur_2567 (Ksed_02920): Transcriptional regulator, GntR family; lp_2743 (Ksed_02930): ABC-type multidrug transport system, ATPase component; lp_2744 (Ksed_02940): ABC-type multidrug transport system, permease component.
